epinastine
organism not stated, Comparative Toxicogenomics Database, MeSH C053090

Interactions in context:
- epinastine binds to and results in decreased activity of HRH1 protein (PMID 7650688)
